EC 5.3.99.2, prostaglandin-D synthase (SABIO-RK enzyme)
Other names: (5Z,13E,15S)-9alpha,11alpha-epidioxy-15-hydroxyprosta-5,13-dienoate D-isomerase; prostaglandin-H2 Delta-isomerase; prostaglandin-R-prostaglandin D isomerase; PGH-PGD isomerase(5,13)-(15S)-9alpha,11alpha-epidioxy-15-hydroxyprosta-5,13-dienoate Delta-isomerase (incorrect); (5,13)-(15S)-9alpha,11alpha-epidioxy-15-hydroxyprosta-5,13-dienoate D-isomerase; prostaglandin endoperoxide Delta-isomerase; prostaglandin D synthetase
Class: Isomerases > Intramolecular oxidoreductases > Other intramolecular oxidoreductases

Reactions measured:
- Prostaglandin H2 <-> Prostaglandin D2
- 9,11-Epoxymethano-prostaglandin H2 + L-PGDS <-> Enzyme-ligand complex
- L-PGDS + 9,11-Dideoxy-9alpha,11alpha-methanoepoxy prostaglandin F2alpha <-> Enzyme-ligand complex
- Retinoate + L-PGDS <-> Enzyme-ligand complex
- L-PGDS + Amyloid-beta protein 40 <-> Enzyme-ligand complex
- n Amyloid-beta protein 40 <-> (Amyloid-beta protein 40)n
- L-PGDS + Amyloid-beta protein 42 <-> Enzyme-ligand complex
- L-PGDS + (Amyloid-beta protein 40)n <-> Enzyme-ligand complex
- L-PGDS + (Amyloid-beta protein 42)n <-> Enzyme-ligand complex
- L-PGDS + Amyloid-beta protein 25-35 <-> Enzyme-ligand complex
- L-PGDS + Amyloid-beta protein 28 <-> Enzyme-ligand complex